STIM1–Orai1 Interaction Exacerbates LPS-Induced Inflammation and Endoplasmic Reticulum Stress in Bovine Hepatocytes through Store-Operated Calcium Entry
STIM1–Orai1 Interaction Exacerbates LPS-Induced Inflammation and Endoplasmic Reticulum Stress in Bovine Hepatocytes through Store-Operated Calcium Entry. Yang Xue, et al. Genes (Basel). 2022 May;13(5):874. PMC9140735, F8

Schematic representation shows that Toll-like receptors are stimulated by LPS, activate the STIM1/Orai1-mediated SOCE channel, cause endoplasmic reticulum stress (ERS), and turn on the NF-κB signaling pathway to induce inflammation. The upregulation of STIM1 intensifies LPS-induced inflammation and endoplasmic reticulum stress (ERS), whereas the inhibition of Orai1 alleviates the inflammatory effects of LPS and ERS. LPS, lipopolysaccharide; STIM1, stromal interaction molecule 1; Orai1, calcium release-activated calcium channel protein 1; NF-κB, nuclear factor-kappa B; IκB, inhibitor of NF-κB; PERK, pancreatic elf-2 kinase pancreatic ER kinase; ATF6, activating transcription factor 6; IRE1, inositol requiring enzyme 1; GRP78, glucose-regulated protein 78; CHOP, C/EBP homologous protein; IL-6, interleukin-6; IL-8, interleukin-8; TNF-α, tumor necrosis factor-α.

Possible Homo sapiens genes, matched automatically to the figure's text: ORAI1, STIM1, ATF6
Possible Mus musculus genes, matched automatically to the figure's text: Cor, Orai1, Stim1, Atf6
